Glycolysis, C-fixation in an organism that the file does not name
Subsystem of OptFlux repository model iJK849, a genome-scale metabolic model of an organism that the file does not name. It holds 3 reactions.

reaction | equation | compartment | EC | gene rule | PMID
PGK_P: phosphoglycerate kinase | ATP C10H12N5O13P3 + gly3p <=> ADP C10H12N5O10P2 + 3pgPi | compartment p | - | - | -
FBA_P: fructose-bisphosphate aldolase, class I | gp + g3p <=> f16p | compartment p | - | - | -
PGK_M: phosphoglycerate kinase | ADP C10H12N5O10P2 + 3pgPi <=> ATP C10H12N5O13P3 + gly3p | mitochondrion | - | - | -